Pathway: pentose phosphate pathway
Organism: Clostridium perfringens (strain ATCC 13124 / DSM 756 / JCM 1290 / NCIMB 6125 / NCTC 8237 / Type A)

Class: Carbohydrate degradation

Sub-pathway: D-glyceraldehyde 3-phosphate and beta-D-fructose 6-phosphate from D-ribose 5-phosphate and D-xylulose 5-phosphate (non-oxidative stage)
Step 2 of 3: Transaldolase, gene tal (CPF_0684), UniProt Q0TTA4, EC 2.2.1.2
  D-sedoheptulose 7-phosphate + D-glyceraldehyde 3-phosphate = D-erythrose 4-phosphate + beta-D-fructose 6-phosphate [RHEA:17053]
  Location: Cytoplasm
  Function: Transaldolase involved in the non-oxidative phase in the pentose phosphate pathway. Catalyzes the reversible conversion of sedoheptulose-7-phosphate and D-glyceraldehyde 3-phosphate into erythrose-4-phosphate and beta-D-fructose 6-phosphate. Transaldolase is important for the balance of metabolites in the pentose-phosphate pathway.
  Evidence for the pathway: by sequence model
